# all-trans-retinol 3,4-desaturase
KEGG ortholog K17951
Symbol: CYP27C1
EC: 1.14.19.53

[Reactions catalysed]
Retinol + 2 Reduced adrenal ferredoxin + 2 H+ + Oxygen <=> all-trans-3,4-Didehydroretinol + 2 Oxidized adrenal ferredoxin + 2 H2O (R11952)

[Pathways]
Retinol metabolism (map00830)

[Functional classification]
KEGG Orthology (KO) > Brite Hierarchies > Protein families: metabolism > Cytochrome P450
Enzymes > 1. Oxidoreductases > 1.14  Acting on paired donors, with incorporation or reduction of molecular oxygen > 1.14.19  With oxidation of a pair of donors resulting in the reduction of O2 to two molecules of water > 1.14.19.53  all-trans-retinol 3,4-desaturase
Cytochrome P450 > Cytochrome P450, animal type > CYP27 family

[Genes in model organisms]
Homo sapiens (human): CYP27C1
Danio rerio (zebrafish): cyp27c1

[Cross-references]
GO: 0061896

[References]
Kramlinger VM et al. Human cytochrome P450 27C1 catalyzes 3,4-desaturation of retinoids. FEBS Lett 590:1304-12 (2016) doi:10.1002/1873-3468.12167
Enright JM et al. Cyp27c1 Red-Shifts the Spectral Sensitivity of Photoreceptors by Converting Vitamin A1 into A2. Curr Biol 25:3048-57 (2015) doi:10.1016/j.cub.2015.10.018
